MNXR200064: reaction in the MetaNetX namespace

Reaction: (9Z,12Z)-octadecadienoate = 12(13)Ep-9-KODE
Not balanced or not checked.
Compounds:
- (9Z,12Z)-octadecadienoate (MNXM1108069; chebi:30245), C18H31O2, charge -1, SMILES CCCCC/C=C\C/C=C\CCCCCCCC(=O)[O-]
- 12(13)Ep-9-KODE (MNXM1369118; chebi:89606), C18H30O4, charge 0, SMILES CCCCCC1OC1/C=C/C(=O)CCCCCCCC(=O)O

The same reaction in each source database:
- MetaCyc RXN-23466: linoleate => trans-EKODE-(E)-Ib
